# pyridoxine:(acceptor) 5-oxidoreductase
KEGG reaction R07154

[Equation]
Pyridoxine + Acceptor <=> Isopyridoxal + Reduced acceptor

[Compounds]
- Acceptor (C00028)
- Reduced acceptor (C00030)
- Pyridoxine (C00314, C8H11NO3)
- Isopyridoxal (C06051, C8H9NO3)

[Substrate-product pairs]
- Pyridoxine / Isopyridoxal (RC00116)

[Enzymes]
- pyridoxine 5-dehydrogenase (EC 1.1.99.9)

[Cross-references]
- RHEA: 14500
